Kdm6a (MGI:MGI:1095419)
GO-CAM causal activity model. Organism: Mus musculus.

Annotated activities:
- Kdm6a has RNA polymerase II cis-regulatory region sequence-specific DNA binding [PMID 22949634]
- Kdm6a has chromatin DNA binding [PMID 23658530]
- Kdm6a has histone H3K27me2/H3K27me3 demethylase activity [PMID 22949634]
- Kdm6a has identical protein binding [PMID 23028370]
- Kdm6a acts causally upstream of or within mesodermal cell differentiation [PMID 22949634]
- Kdm6a acts causally upstream of or within notochord morphogenesis [PMID 22949634]
- Kdm6a acts causally upstream of or within heart development [PMID 22949634]
- Kdm6a acts causally upstream of or within embryonic organ development [PMID 23028370]
- Kdm6a acts causally upstream of or within neural tube closure [PMID 22949634]
- Kdm6a acts causally upstream of or within respiratory system process [PMID 22949634]
- Kdm6a acts causally upstream of or within positive regulation of gene expression [PMID 23658530]
- Kdm6a acts causally upstream of or within regulation of gene expression [PMID 23028370]
- Kdm6a acts causally upstream of or within neural tube development [PMID 23028370]
- Kdm6a acts causally upstream of or within circulatory system development [PMID 23028370]
- Kdm6a acts causally upstream of or within somite rostral/caudal axis specification [PMID 22949634]
- Kdm6a acts causally upstream of or within heart morphogenesis [PMID 23028370]
- Kdm6a acts causally upstream of or within multicellular organism growth [PMID 23028370]
- Kdm6a acts causally upstream of or within in utero embryonic development [PMID 22949634]
- Kdm6a has protein binding; input Pagr1a [PMID 22949634]
- Kdm6a has protein binding; input Uty [PMID 23028370]
- Kdm6a has protein binding; input Rbbp5 [PMID 23028370]
Other statements:
- Kdm6a (located in nucleus) [PMID 22949634]
- Kdm6a (part of histone methyltransferase complex) [PMID 23028370]